Peptidoglycan
Mus musculus, Comparative Toxicogenomics Database, MeSH D010457

Peptidoglycan results in increased expression of mRNA:
- Il10 (PMID 17238832)
- Il22 (PMID 35295139)
- Il6 (PMID 12185005)
- Sesn2 (PMID 25637945)
- Tlr2 (PMID 15593098)

Peptidoglycan results in increased expression of protein:
- Myd88, Tlr2 (PMID 15593098)
- Nos2 (PMID 19376148)
- Tnf (PMID 30796934)

Peptidoglycan results in increased secretion of protein:
- Ccl2, Cxcl2 (PMID 15593098)

Peptidoglycan results in increased phosphorylation of protein:
- Mapk1, Mapk3 (PMID 19376148)

Interactions in context:
- AHR protein affects the reaction [Tetrachlorodibenzodioxin promotes the reaction [Peptidoglycan results in increased expression of IL22 mRNA]] (PMID 35295139)
- ALB protein inhibits the reaction [zinc protoporphyrin inhibits the reaction [Peptidoglycan results in increased expression of NOS2 protein]] (PMID 19376148)
- MYD88 gene mutant form inhibits the reaction [Peptidoglycan results in increased expression of IL10 protein] (PMID 17238832)
- Peptidoglycan results in increased expression of and results in increased secretion of IL10 protein (PMID 17238832)
- RELB protein affects the reaction [Tetrachlorodibenzodioxin promotes the reaction [Peptidoglycan results in increased expression of IL22 mRNA]] (PMID 35295139)
- Tetrachlorodibenzodioxin promotes the reaction [Peptidoglycan results in increased expression of IL22 mRNA] (PMID 35295139)
- 2-(2-amino-3-methoxyphenyl)-4H-1-benzopyran-4-one inhibits the reaction [Peptidoglycan results in increased phosphorylation of MAPK1 protein] (PMID 19376148)
- zinc protoporphyrin promotes the reaction [Peptidoglycan results in increased phosphorylation of MAPK1 protein] (PMID 19376148)
- 2-(2-amino-3-methoxyphenyl)-4H-1-benzopyran-4-one inhibits the reaction [Peptidoglycan results in increased phosphorylation of MAPK3 protein] (PMID 19376148)
- zinc protoporphyrin promotes the reaction [Peptidoglycan results in increased phosphorylation of MAPK3 protein] (PMID 19376148)
- benzyloxycarbonylleucyl-leucyl-leucine aldehyde inhibits the reaction [zinc protoporphyrin inhibits the reaction [Peptidoglycan results in increased expression of NOS2 protein]] (PMID 19376148)
- lactacystin inhibits the reaction [zinc protoporphyrin inhibits the reaction [Peptidoglycan results in increased expression of NOS2 protein]] (PMID 19376148)
- pyrazolanthrone inhibits the reaction [zinc protoporphyrin inhibits the reaction [Peptidoglycan results in increased expression of NOS2 protein]] (PMID 19376148)
- zinc protoporphyrin inhibits the reaction [Peptidoglycan results in increased expression of NOS2 protein] (PMID 19376148)
- PLA2G5 protein promotes the reaction [Peptidoglycan results in increased metabolism of Eicosanoids] (PMID 17369491)
- Peptidoglycan binds to and results in increased activity of TLR2 protein (PMID 15593098)
- TLR2 protein affects the susceptibility to Peptidoglycan (PMID 15593098)
- TLR2 protein promotes the reaction [Peptidoglycan results in increased metabolism of Eicosanoids] (PMID 17369491)
- Cannabidiol analog inhibits the reaction [Peptidoglycan results in increased expression of TNF protein] (PMID 30796934)

Effects on cell and tissue processes:
- Cannabidiol analog inhibits the reaction [Peptidoglycan results in increased positive regulation of NF-kappaB transcription factor activity], in RAW 264.7 Cells (PMID 30796934)
- Peptidoglycan results in increased positive regulation of NF-kappaB transcription factor activity, in RAW 264.7 Cells (PMID 30796934)
